Innate immunity to dengue virus infection and subversion of antiviral responses
Innate immunity to dengue virus infection and subversion of antiviral responses. Angela M. Green, et al. J Mol Biol. ;426(6):1148-1160. PMC4174300, F4

DENV non-structural proteins impede IFN-α/β signaling in virally infected cells. A) NS2A, NS4A, NS4B complex together to block STAT1 phosphorylation, nuclear translocation, and transcriptional activation of ISGs. B) DENV NS5 binds and degrades human STAT2, targeting it toward the proteasomal degradation pathway, thus preventing formation of the STAT1/STAT2 heterodimer and its transcriptional induction of ISGs.

Candidate Homo sapiens genes, from OCR of the figure and alias matching: STAT2, TYK2, UBR4, IRF9
